Inhibition of IL17 signaling by USP25 via TRAF6 (Human)
Organism: Homo sapiens
Type: Gene Ontology causal activity model
Gene products: IL17A, MAP3K7, TRAF3IP2, TRAF6, USP25

Steps, upstream to downstream:
1. cytokine activity, enabled by IL17A [direct assay: PMID 12297109]
   occurs in: extracellular region [PMID 12297109]
   part of: interleukin-17A-mediated signaling pathway [PMID 12297109]
   indirectly positively regulates (+) step 2 (TRAF3IP2 ubiquitin protein ligase activity) [direct assay: PMID 12297109]
2. ubiquitin protein ligase activity, enabled by TRAF3IP2 [direct assay: PMID 19825828]
   input: TRAF6 [PMID 19825828]
   occurs in: cytoplasm [PMID 20554964]
   part of: interleukin-17A-mediated signaling pathway [PMID 19825828]
   directly positively regulates (+) step 4 (TRAF6 ubiquitin protein ligase activity) [direct assay: PMID 19825828]
   provides input for step 3 (USP25 deubiquitinase activity) [direct assay: PMID 19825828]
3. deubiquitinase activity, enabled by USP25 [direct assay: PMID 23042150]
   input: TRAF6 [PMID 23042150]
   occurs in: cytoplasm [PMID 2304215]
   part of: negative regulation of interleukin-17-mediated signaling pathway [PMID 23042150]
   directly negatively regulates (-) step 4 (TRAF6 ubiquitin protein ligase activity) [direct assay: PMID 23042150]
4. ubiquitin protein ligase activity, enabled by TRAF6 [direct assay: PMID 18758450]
   input: MAP3K7 [PMID 18758450]
   occurs in: cytoplasm [PMID 22851693]
   part of: interleukin-17A-mediated signaling pathway [PMID 35183823]
   directly positively regulates (+) step 5 (MAP3K7 protein serine/threonine kinase activity) [direct assay: PMID 18758450]
5. protein serine/threonine kinase activity, enabled by MAP3K7 [direct assay: PMID 10702308]
   occurs in: cytoplasm [PMID 12242293]
   part of: interleukin-17A-mediated signaling pathway [PMID 31376257]